EC 6.3.3.1: phosphoribosylformylglycinamidine cyclo-ligase (BRENDA)
Reaction: ATP + 2-(formamido)-N1-(5-phospho-D-ribosyl)acetamidine = ADP + phosphate + 5-amino-1-(5-phospho-D-ribosyl)imidazole
Class: Ligases > Forming carbon-nitrogen bonds > Cyclo-ligases
Synonyms: 5'-Aminoimidazole ribonucleotide synthetase, 5'-Phosphoribosyl-5-aminoimidazole synthetase, AIR synthase, AIR synthetase, AIRS, aminoimidazole ribonucleotide synthetase, phosphoribosyl aminoimidazole synthetase, Phosphoribosyl-aminoimidazole synthetase, Phosphoribosylaminoimidazole synthetase, Synthetase, phosphoribosylaminoimidazole
BRENDA pathways: purine metabolism
KEGG pathways: Biosynthesis of secondary metabolites; Purine metabolism
MetaCyc pathways: 5-aminoimidazole ribonucleotide biosynthesis I; 5-aminoimidazole ribonucleotide biosynthesis II; superpathway of 5-aminoimidazole ribonucleotide biosynthesis

Protein:
- Bacillus subtilis, Escherichia coli, Gallus gallus, Homo sapiens, Pigeon, Arabidopsis thaliana, Ogataea methanolica [Ebbole 1987, Saxild 1988, Schrimsher 1986a, Daubner 1986, Levenberg 1957, Senecoff 1993, Dutova 1998]
- K12; Escherichia coli [Smith 1986]
- bifunctional enzyme with AIR synthetase activity and phosphoribosyl-glycinamide synthetase activity; Schizosaccharomyces pombe, Saccharomyces cerevisiae [Fluri 1976, Tret'iakov 1995]
- cowpea; Vigna unguiculata [Goggin 2003]
- overproduces a large protein with AIR synthetase activity, phosphoribosylglycinamide synthetase activity, and phosphoribosylglycinamide transformylase activity; Drosophila melanogaster [Henikoff 1986]
- trifunctional enzyme with AIR synthetase activity, phosphoribosylglycinamide synthetase activity, and phosphoribosylglycinamide transformylase activity; Gallus gallus, Homo sapiens [Schrimsher 1986b, Daubner 1985, Chang 1991]
- PUR5 (P52424) (cowpea); Vigna unguiculata [Smith 1998]
- purM (O58054); Pyrococcus horikoshii, Pyrococcus horikoshii OT-3 [Rao 2016]
- purM (P08178); Escherichia coli [Mueller 1999]
- purM (P74883) (serovar typhimurium); Salmonella enterica [Zilles 2001]

Reaction and mechanism:
- ATP + 2-(formamido)-N1-(5-phospho-D-ribosyl)acetamidine = ADP + phosphate + 5-amino-1-(5-phospho-D-ribosyl)imidazole (enzyme catalyzes transfer of the oxygen of the formyl group to phosphate); Escherichia coli [Schrimsher 1986a]
- ATP + 2-(formamido)-N1-(5-phospho-D-ribosyl)acetamidine = ADP + phosphate + 5-amino-1-(5-phospho-D-ribosyl)imidazole (mechanism); Gallus gallus, Homo sapiens [Daubner 1986]
- ATP + 2-(formamido)-N1-(5-phospho-D-ribosyl)acetamidine = ADP + phosphate + 5-amino-1-(5-phospho-D-ribosyl)imidazole (sequential mechanism in which ATP binds first to the enzyme and ADP is released last); Escherichia coli [Schrimsher 1986a]

Natural substrates and products:
- ATP + 2-(formamido)-N1-(5-phosphoribosyl)acetamidine -> ? (enzyme of purine biosynthetic pathway); Bacillus subtilis, Escherichia coli, Pigeon, Arabidopsis thaliana [Saxild 1988, Schrimsher 1986a, Levenberg 1957, Senecoff 1993]
- ATP + 2-(formamido)-N1-(5-phosphoribosyl)acetamidine -> ? (fifth step in de novo purine biosynthesis); Escherichia coli [Schrimsher 1986a]

Substrates and products:
- ATP + 2-(formamido)-N1-(5-phospho-D-ribosyl)acetamidine -> ADP + phosphate + 5-amino-1-(5-phospho-D-ribosyl)imidazole (ATP in form of MgATP2-); Escherichia coli, Gallus gallus [Schrimsher 1986a, Schrimsher 1986b]
- ATP + 2-(formamido)-N1-(5-phosphoribosyl)acetamidine -> ADP + phosphate + 1-(5-phosphoribosyl)-5-aminoimidazole; Bacillus subtilis, Escherichia coli, Gallus gallus, Homo sapiens, Drosophila melanogaster, Schizosaccharomyces pombe, Pigeon, Saccharomyces cerevisiae, Arabidopsis thaliana, Salmonella enterica, Vigna unguiculata, Ogataea methanolica [Ebbole 1987, Saxild 1988, Smith 1986, Schrimsher 1986a, Daubner 1986, Henikoff 1986, Daubner 1985, Fluri 1976, Levenberg 1957, Tret'iakov 1995, Senecoff 1993, Chang 1991, Mueller 1999, Zilles 2001, Smith 1998, Goggin 2003, Dutova 1998]
- ATP + 2-(formamido)-N1-(5-phosphoribosyl)acetamidine -> ADP + phosphate + 1-(5-phosphoribosyl)-5-aminoimidazole (ir); Gallus gallus [Schrimsher 1986b]
- ATPgammaS + 2-(formamido)-N1-(5-phosphoribosyl)acetamidine -> ADP + ? + 1-(5-phosphoribosyl)-5-aminoimidazole; Escherichia coli [Schrimsher 1986a]

Metals and ions:
- K+ (Km: 96 mM); Escherichia coli [Schrimsher 1986a]
- K+ (absolutely required); Escherichia coli, Gallus gallus, Saccharomyces cerevisiae [Schrimsher 1986a, Schrimsher 1986b, Tret'iakov 1995]
- K+ (optimal concentration: 150 mM); Gallus gallus [Schrimsher 1986b]
- Mg2+ (Km: 0.3 mM); Escherichia coli [Schrimsher 1986a]
- Mg2+ (absolutely required); Escherichia coli, Gallus gallus, Saccharomyces cerevisiae [Schrimsher 1986a, Schrimsher 1986b, Tret'iakov 1995]
- Mg2+ (optimal concentration: 20 mM); Gallus gallus [Schrimsher 1986b]

Inhibitors (-):
- (2R,3S,4R,5R)-2-(aminomethyl)-5-(hydroxymethyl)oxolane-3,4-diol (i.e. NCI_121957. Molecular docking, compound interacts with residues Lys35, Thr14, Gly136, Glu137 and Asp103, best inhibitor identified); Pyrococcus horikoshii [Rao 2016]
- 1-(5-phosphoribosyl)-5-aminoimidazole; Escherichia coli [Schrimsher 1986a]
- ADP; Escherichia coli [Schrimsher 1986a]
- AMP (competitive to ATP); Saccharomyces cerevisiae [Tret'iakov 1995]
- fluorosulfonylbenzoyl adenosine (FSBA, time-dependent inactivation by covalent binding to Lys27); Escherichia coli [Mueller 1999]
- phosphate; Escherichia coli [Schrimsher 1986a]

Ki:
- 0.025 mM for fluorosulfonylbenzoyl adenosine (15°C, pH 7.7); Escherichia coli [Mueller 1999]

KM:
- 0.009 mM for 2-(formamido)-N1-(5-phosphoribosyl)acetamidine; Gallus gallus [Schrimsher 1986b]
- 0.012 mM for ATP (pH 7.7, K27R mutant); Escherichia coli [Mueller 1999]
- 0.027 mM for 2-(formamido)-N1-(5-phosphoribosyl)acetamidine; Escherichia coli [Schrimsher 1986a]
- 0.046 mM for ATP (pH 7.7, K27L mutant); Escherichia coli [Mueller 1999]
- 0.049 mM for 2-(formamido)-N1-(5-phosphoribosyl)acetamidine (37°C, pH 7.7, wild type enzyme); Salmonella enterica [Zilles 2001]
- 0.058 mM for ATP (pH 7.7, K27Q mutant); Escherichia coli [Mueller 1999]
- 0.065 mM for ATP; Escherichia coli [Schrimsher 1986a]
- 0.066 mM for 2-(formamido)-N1-(5-phosphoribosyl)acetamidine (37°C, pH 7.7, R35C/E57G mutant enzyme); Salmonella enterica [Zilles 2001]
- 0.073 mM for ATP (pH 7.7, wild type enzyme); Escherichia coli [Mueller 1999]
- 0.078 mM for ATP; Gallus gallus [Schrimsher 1986b]
- 0.126 mM for ATP (37°C, pH 7.7, wild type enzyme); Salmonella enterica [Zilles 2001]
- 0.172 mM for ATPgammaS; Escherichia coli [Schrimsher 1986a]
- 1.68 mM for ATP (37°C, pH 7.7, R35C/E57G mutant enzyme); Salmonella enterica [Zilles 2001]

Specific activity:
- 0.32 µmol/min/mg; Gallus gallus [Daubner 1985]
- 0.43 µmol/min/mg; Gallus gallus [Schrimsher 1986b]
- 3.35 µmol/min/mg; Escherichia coli [Schrimsher 1986a]

Localisation:
- mitochondrion; Vigna unguiculata [Smith 1998, Goggin 2003]
- plastid; Vigna unguiculata [Smith 1998, Goggin 2003]

Source tissue:
- HeLa cell; Homo sapiens [Daubner 1986]
- leaf; Arabidopsis thaliana [Senecoff 1993]
- liver; Gallus gallus, Pigeon [Schrimsher 1986b, Daubner 1986, Daubner 1985, Levenberg 1957]
- nodule; Vigna unguiculata [Goggin 2003]

Variants:
- double mutant R35C/E57G obtained by site-directed mutagenesis; Salmonella enterica [Zilles 2001]
- triple mutant R35C/E57G/R198W obtained by site-directed mutagenesis; Salmonella enterica [Zilles 2001]
- K27L (obtained by site-directed mutagenesis and expression in Escherichia coli); Escherichia coli [Mueller 1999]
- K27Q (obtained by site-directed mutagenesis and expression in Escherichia coli); Escherichia coli [Mueller 1999]
- K27R (obtained by site-directed mutagenesis and expression in Escherichia coli); Escherichia coli [Mueller 1999]

Subunits:
- 4-6 * 40000, SDS-PAGE, bifunctional enzyme with AIR synthetase activity and phosphoribosyl-glycinamide synthetase activity. Phosphoribosyl-glycinamide synthetase activity is associated with both the monomeric and multimeric forms, but AIR synthetase is only associated with the multimer; Schizosaccharomyces pombe [Fluri 1976]
- x * 35500, SDS-PAGE; Vigna unguiculata [Smith 1998]
- x * 36726, calculation from nucleotide sequence; Escherichia coli [Smith 1986]
- x * 37057, calculation from nucleotide sequence; Bacillus subtilis [Ebbole 1987]
- dimer (2 * 36400, SDS-PAGE of the plastid enzyme, 2 * 36900, SDS-PAGE of the mitochondrial enzyme); Vigna unguiculata [Goggin 2003]
- dimer (2 * 38500, SDS-PAGE); Escherichia coli [Schrimsher 1986a]
- dimer (2 * 87000, bifunctional enzyme with AIR synthetase activity and phosphoribosyl-glycinamide synthetase activity); Saccharomyces cerevisiae [Tret'iakov 1995]

Molecular weight:
- 133000 Da (sucrose density gradient ultracentrifugation, trifunctional enzyme: AIR synthase, glycinamide ribonucleotide synthetase, and glycinamide ribonucleotide transformylase); Gallus gallus [Schrimsher 1986b]
- 240000 Da (gel filtration, bifunctional enzyme with AIR synthetase activity and phosphoribosylglycinamide synthetase activity); Schizosaccharomyces pombe [Fluri 1976]
- 330000 Da (gel filtration, trifunctional enzyme: aminoimidazole ribonucleotide synthase, glycinamide ribonucleotide synthetase, and glycineamide ribonucleotide transformylase); Gallus gallus [Schrimsher 1986b]
- 35500 Da (x * 35500, SDS-PAGE); Vigna unguiculata [Smith 1998]
- 36400 Da (2 * 36400, SDS-PAGE of the plastid enzyme, 2 * 36900, SDS-PAGE of the mitochondrial enzyme); Vigna unguiculata [Goggin 2003]
- 36726 Da (x * 36726, calculation from nucleotide sequence); Escherichia coli [Smith 1986]
- 36900 Da (2 * 36400, SDS-PAGE of the plastid enzyme, 2 * 36900, SDS-PAGE of the mitochondrial enzyme); Vigna unguiculata [Goggin 2003]
- 37057 Da (x * 37057, calculation from nucleotide sequence); Bacillus subtilis [Ebbole 1987]
- 38500 Da (2 * 38500, SDS-PAGE); Escherichia coli [Schrimsher 1986a]
- 40000 Da (4-6 * 40000, SDS-PAGE, bifunctional enzyme with AIR synthetase activity and phosphoribosyl-glycinamide synthetase activity. Phosphoribosyl-glycinamide synthetase activity is associated with both the monomeric and multimeric forms, but AIR synthetase is only associated with the multimer); Schizosaccharomyces pombe [Fluri 1976]
- 71700 Da (gel filtration, sucrose density gradient ultracentrifugation); Escherichia coli [Schrimsher 1986a]
- 74400 Da (native PAGE of the plastid enzyme); Vigna unguiculata [Goggin 2003]
- 75900 Da (native PAGE of the mitochondrial enzyme); Vigna unguiculata [Goggin 2003]
- 87000 Da (2 * 87000, bifunctional enzyme with AIR synthetase activity and phosphoribosyl-glycinamide synthetase activity); Saccharomyces cerevisiae [Tret'iakov 1995]

pH optimum:
- 4.7; Gallus gallus [Schrimsher 1986b]
- 7.8; Escherichia coli [Schrimsher 1986a]

pH range:
- 7.4-8.1 (about 90% of maximal activity at pH 7.4 and 8.1); Gallus gallus [Schrimsher 1986b]

Storage:
- -20°C, stable for many weeks; Gallus gallus [Schrimsher 1986b]

Crystal structure:
- molecular modeling based on Escherichia coli crystal structure, and molecular dynamics simulation. The binding pocket is composed of residues Lys13, Thr14, Ala17, Leu18, Ile21, Arg26, Lys35, Glu38, Pro39, Glu40, Asp103, Leu105, Ile133, Gly135, Gly136, Gln137 and Thr138; Pyrococcus horikoshii [Rao 2016]

Cloning:
- cloning and characterization of a 12-gene cluster encoding nine enzymes for de novo purine nucleotide synthesis. The cluster is likely an operon and is organized into three groups of overlapping genes followed by the last gene: purEKB-purC(or)QLF-purMNH(J)-purD; Bacillus subtilis [Ebbole 1987]
- expression in Escherichia coli; Bacillus subtilis [Saxild 1988]
- expression in Escherichia coli of a histidine-tagged enzyme; Salmonella enterica [Zilles 2001]
- expression in Escherichia coli of a histidine-tagged recombinant enzyme; Vigna unguiculata [Smith 1998]
- expression in Saccharomyces cerevisiae; Ogataea methanolica [Dutova 1998]
- expression of recombinant enzymes in Escherichia coli; Escherichia coli [Mueller 1999]
- expression of the trifunctional enzyme with AIR synthetase activity, phosphoribosylglycinamide synthetase activity, and phosphoribosylglycinamide transformylase activity, in mutant CHO cells; Homo sapiens [Chang 1991]

Purification:
- bifunctional enzyme with AIR synthetase activity and phosphoribosyl-glycinamide synthetase activity; Schizosaccharomyces pombe, Saccharomyces cerevisiae [Fluri 1976, Tret'iakov 1995]
- copurification of AIR synthetase, glycinamide ribonucleotide synthetase, and glycinamide ribonucleotide transformylase; Homo sapiens [Daubner 1986]
- purification of a histidine-tagged enzyme by nickel-affinity column chromatography; Salmonella enterica [Zilles 2001]
- purification of a histidine-tagged recombinant enzyme by affinity chromatography; Vigna unguiculata [Smith 1998]
- purification of wild type and recombinant enzymes using C8-linked ATP affinity column; Escherichia coli [Mueller 1999]
- trifunctional enzyme with AIR synthetase activity, phosphoribosylglycinamide synthetase activity, and phosphoribosylglycinamide transformylase activity; Gallus gallus [Schrimsher 1986b, Daubner 1985]
- using a recombinant histidine-tagged AIRS:cyanogen bromide Sepharose affinity resin; Vigna unguiculata [Goggin 2003]

Names used:
- AIRS; Pyrococcus horikoshii [Rao 2016]
- aminoimidazole ribonucleotide synthetase; Escherichia coli, Salmonella enterica, Vigna unguiculata, Pyrococcus horikoshii [Mueller 1999, Zilles 2001, Goggin 2003, Rao 2016]
- phosphoribosyl aminoimidazole synthetase; Ogataea methanolica [Dutova 1998]
- PurM; Pyrococcus horikoshii [Rao 2016]

References:
[Ebbole 1987] Ebbole, D.J.; Zalkin, H. Cloning and characterization of a 12-gene cluster from Bacillus subtilis encoding nine enzymes for de novo purine nucleotide synthesis (1987), J. Biol. Chem., 262, 8274-8287.
[Saxild 1988] Saxild, H.H.; Nygaard, P. Gene-enzyme relationships of the purine biosynthetic pathway in Bacillus subtilis (1988), Mol. Gen. Genet., 211, 160-167.
[Smith 1986] Smith, J.M.; Daum III, H.A. Nucleotide sequence of the purM gene encoding 5'-phosphoribosyl-5-aminoimidazole synthetase of Escherichia coli K12 (1986), J. Biol. Chem., 261, 10632-10636.
[Schrimsher 1986a] Schrimsher, J.L.; Schendel, F.J.; Stubbe, J.; Smith, J.M. Purification and characterization of aminoimidazole ribonucleotide synthetase from Escherichia coli (1986), Biochemistry, 25, 4366-4371.
[Schrimsher 1986b] Schrimsher, J.L.; Schendel, F.J.; Stubbe, J. Isolation of a multifunctional protein with aminoimidazole ribonucleotide synthetase, glycinamide ribonucleotide synthetase, and glycinamide ribonucleotide transformylase activities: characterization of aminoimidazole ribonucleotide synthetase (1986), Biochemistry, 25, 4356-4365.
[Daubner 1986] Daubner, S.C.; Young, M.; Sammons, R.D.; Courtney, L.F.; Benkovic, S.J. Structural and mechanistic studies on the HeLa and chicken liver proteins that catalyze glycinamide ribonucleotide synthesis and formylation and aminoimidazole ribonucleotide synthesis (1986), Biochemistry, 25, 2951-2957.
[Henikoff 1986] Henikoff, S.; Keene, M.A.; Sloan, J.S.; Bleskan, J.; Hards, R.; Patterson, D. Multiple purine pathway enzyme activities are encoded at a single genetic locus in Drosophila (1986), Proc. Natl. Acad. Sci. USA, 83, 720-724.
[Daubner 1985] Daubner, S.C.; Schrimsher, J.L.; Schendel, F.J.; Young, M.; Henikoff, S.; Patterson, D.; Stubbe, J.; Benkovic, S.J. A multifunctional protein possessing glycinamide ribonucleotide synthetase, glycinamide ribonucleotide transformylase, and aminoimidazole ribonucleotide synthetase activities in de novo purine biosynthesis (1985), Biochemistry, 24, 7059-7062.
[Fluri 1976] Fluri, R.; Coddington, A.; Flury, U. The product of the ade1 gene in Schizosaccharomyces pombe: a bifunctional enzyme catalysing two distinct steps in purine biosynthesis (1976), Mol. Gen. Genet., 147, 271-282.
[Levenberg 1957] Levenberg, B.; Buchanan, J.M. Biosynthesis of the purines. XIII. Structure, enzymatic synthesis, and metabolism of (alpha-N-formyl)-glycinamide ribotide (1957), J. Biol. Chem., 224, 1018-1027.
[Tret'iakov 1995] Tret'iakov, O; Ryzhova, T.A.; Velichutina, I.V.; Kostikova, T.R.; Miasnikov, A.N.; Smirnov, M.N.; Domkin, V.D. Glycine amide ribonucleotide synthetase (EC 6.3.4.13) - is aminoimidazole ribonucleotide synthetase (EC 6.3.3.1) from Saccharomyces cerevisiae (1995), Biokhimiia, 60, 2011-2021.
[Senecoff 1993] Senecoff, J.F.; Meagher, R.B. Isolating the Arabidopsis thaliana genes for de novo purine synthesis by suppression of Escherichia coli mutants. I. 5'-phosphoribosyl-5-aminoimidazole synthetase (1993), Plant Physiol., 102, 387-399.
[Chang 1991] Chang, F.H.; Barnes, T.S.; Schild, D.; Gnirke, A.; Bleskam, J.; Patterson, D. Expression of a human cDNA encoding a protein containing GAR synthetase, AIR synthetase, and GAR transformylase corrects the defects in mutant Chinese hamster ovary cells lacking these activities (1991), Somat. Cell Mol. Genet., 17, 411-420.
[Mueller 1999] Mueller, E.J.; Oh, S.; Kavalerchik, E.; Kappock, T.J.; Meyer, E.; Li, C.; Ealick, S.E.; Stubbe, J. Investigation of the ATP Binding Site of Escherichia coli Aminoimidazole Ribonucleotide Synthetase Using Affinity Labeling and Site-Directed Mutagenesis (1999), Biochemistry, 38, 9831-9839.
[Zilles 2001] Zilles, J.L.; Kappock, T.J.; Stubbe, J.; Downs, D.M. Altered pathway routing in a class of Salmonella enterica serovar Typhimurium mutants defective in aminoimidazole ribonucleotide synthetase (2001), J. Bacteriol., 183, 2234-2240.
[Smith 1998] Smith, P.M.; Mann, A.J.; Goggin, D.E.; Atkins, C.A. AIR synthetase in cowpea nodules: a single gene product targeted to two organelles? (1998), Plant Mol. Biol., 36, 811-820.
[Goggin 2003] Goggin, D.E.; Lipscombe, R.; Fedorova, E.; Millar, A.H.; Mann, A.; Atkins, C.A.; Smith, P.M.C. Dual intracellular localization and targeting of aminoimidazole ribonucleotide synthetase in cowpea (2003), Plant Physiol., 131, 1033-1041.
[Dutova 1998] Dutova, T.A.; Tarutina, M.G.; Efremov, B.D.; Kostikova, T.R.; Domkin, V.D.; Tolstorukov, I.I. Genetic control of purine biosynthesis in yeast Pichia methanolica: identification of bifunctional gene ADE7,4 controlling activity of GAR and AIR synthetases (1998), Russ. J. Genet., 34, 43-50.
[Rao 2016] Rao, R.G.; Biswal, J.; Dhamodharan, P.; Kanagarajan, S.; Jeyaraman, J. Identification of potential inhibitors for AIRS from de novo purine biosynthesis pathway through molecular modeling studies - a computational approach (2016), J. Biomol. Struct. Dyn., 34, 2199-2213 .